Organism: Bos taurus
Type: enzyme
General function: Energy production and conversion
Specific function: Core subunit of the mitochondrial membrane respiratory chain NADH dehydrogenase (Complex I) that is believed to belong to the minimal assembly required for catalysis. Complex I functions in the transfer of electrons from NADH to the respiratory chain. The immediate electron acceptor for the enzyme is believed to be ubiquinone.

## Associated metabolites
Ubiquinol; QH2; NADH; Ubiquinone; Ubiquinol-6

Protein: NADH-ubiquinone oxidoreductase chain 3 (gene ND3, UniProt Q45LU9, BMDBP00324)